# sperm acrosome membrane-associated protein 9
KEGG ortholog K25516
Symbol: SPACA9

## Functional classification
KEGG Orthology (KO) > Brite Hierarchies > Protein families: signaling and cellular processes > Cilium and associated proteins
Cilium and associated proteins > Motile cilia and associated proteins > Sperm associated proteins

## Genes in model organisms
Homo sapiens (human): SPACA9
Mus musculus (house mouse): Spaca9
Rattus norvegicus (rat): Spaca9
Danio rerio (zebrafish): spaca9

## References
Bhattacharya R et al. A mouse protein that localizes to acrosome and sperm tail is regulated by Y-chromosome. BMC Cell Biol 14:50 (2013) PMID:24256100
